Complex: Trpc1-Stim1-Orai1 complex
Species: Rattus norvegicus
Database: CORUM
Description: The results show that all three proteins are essential for generation of TRPC1-SOC channels (store-operated calcium channels). The dynamic assembly of a TRPC1-STIM1-Orai1 complex is involved in activation of Ca2+ entry.
Functions: ion channel activity; plasma membrane; calcium ion transport; store-operated calcium entry; response to calcium ion
Purification: coimmunoprecipitation; pull down
Reference: PMID 17224452

Subunits (3):
- Orai1 (ORAI calcium release-activated calcium modulator 1): Calcium release-activated calcium channel protein 1
- Stim1 (stromal interaction molecule 1): Stromal interaction molecule 1
- Trpc1 (transient receptor potential cation channel, subfamily C, member 1): Short transient receptor potential channel 1
